RHEA:22028: taxadien-5alpha-ol O-acetyltransferase

Enzyme classification: EC 2.3.1.162, taxadien-5alpha-ol O-acetyltransferase
Equation: taxa-4(20),11-dien-5alpha-ol + acetyl-CoA = taxa-4(20),11-dien-5alpha-yl acetate + CoA
Left side:
- taxa-4(20),11-dien-5alpha-ol [taxa-4(20),11-dien-5α-ol]: CHEBI:30038; formula C20H32O, charge 0; SMILES C=C1[C@H]2C[C@@H]3CCC(C)=C(CC[C@]2(C)CC[C@@H]1O)C3(C)C
- acetyl-CoA [acetyl-CoA(4−)]: CHEBI:57288; formula C23H34N7O17P3S, charge -4; SMILES CC(=O)SCCNC(=O)CCNC(=O)[C@H](O)C(C)(C)COP(=O)([O-])OP(=O)([O-])OC[C@H]1O[C@@H](n2cnc3c(N)ncnc32)[C@H](O)[C@@H]1OP(=O)([O-])[O-]
Right side:
- taxa-4(20),11-dien-5alpha-yl acetate [taxa-4(20),11-dien-5α-yl acetate]: CHEBI:30042; formula C22H34O2, charge 0; SMILES C=C1[C@@H](OC(C)=O)CC[C@@]2(C)CCC3=C(C)CC[C@@H](C[C@H]12)C3(C)C
- CoA [coenzyme A(4−)]: CHEBI:57287; formula C21H32N7O16P3S, charge -4; SMILES CC(C)(COP(=O)([O-])OP(=O)([O-])OC[C@H]1O[C@@H](n2cnc3c(N)ncnc32)[C@H](O)[C@@H]1OP(=O)([O-])[O-])[C@@H](O)C(=O)NCCC(=O)NCCS
Reaction SMILES (left to right): [H][C@]12CCC(C)=C(CC[C@]3(C)CC[C@H](O)C(=C)[C@@]3([H])C1)C2(C)C.CC(=O)SCCNC(=O)CCNC(=O)[C@H](O)C(C)(C)COP(=O)([O-])OP(=O)([O-])OC[C@H]1O[C@@H](N2C=NC3=C2N=CN=C3N)[C@H](O)[C@@H]1OP(=O)([O-])[O-]>>[H][C@]12CCC(C)=C(CC[C@]3(C)CC[C@H](OC(C)=O)C(=C)[C@@]3([H])C1)C2(C)C.CC(C)(COP(=O)([O-])OP(=O)([O-])OC[C@H]1O[C@@H](N2C=NC3=C2N=CN=C3N)[C@H](O)[C@@H]1OP(=O)([O-])[O-])[C@@H](O)C(=O)NCCC(=O)NCCS
Status: approved, chemically balanced.
Gene Ontology function: GO:0050638 taxadien-5-alpha-ol O-acetyltransferase activity
Cross-references: MetaCyc 2.3.1.162-RXN; KEGG R06307

Enzymes curated in Swiss-Prot (2 proteins, 2 organisms):
- Taxus chinensis (Chinese yew) (Taxus wallichiana var. chinensis): TAT, Taxadien-5-alpha-ol O-acetyltransferase (Q8S9G6; physiological direction left-to-right; experimental; PMID:10666320, PMID:37897038, PMID:38271490)
- Taxus cuspidata (Japanese yew): TAT, Taxadien-5-alpha-ol O-acetyltransferase (Q9M6F0; physiological direction left-to-right; experimental; PMID:10666320)

Literature: PMID:10666320, PMID:11524108, PMID:15369823
